MNXR151793: L-galactono-1,4-lactone:ferricytochrome-c oxidoreductase

Reaction: L-galactono-1,4-lactone (MNXM1105119) + 2 Ferricytochrome c (MNXM731952) = 3 H(+) (MNXM1) + L-ascorbate (MNXM727871) + 2 Ferrocytochrome c (MNXM731957)
Mass and charge balanced.
EC numbers: 1.3.2.3 (L-galactonolactone dehydrogenase)

The same reaction in each source database:
- KEGG R00640 (L-galactono-1,4-lactone:ferricytochrome-c oxidoreductase): L-Galactono-1,4-lactone + 2 Ferricytochrome c <=> Ascorbate + 2 Ferrocytochrome c + 2 H+
